UDP-D-galactose + N-Acylsphingosine <=> UDP + Galactosylceramide
KEGG reaction R06277

## Equation
UDP-D-galactose + N-Acylsphingosine <=> UDP + Galactosylceramide

## Compounds
N-Acylsphingosine (C00195, C19H36NO3R)

## Enzymes
N-acylsphingosine galactosyltransferase (EC 2.4.1.47)

## Orthologs
ceramide galactosyltransferase (CGT, UGT8, K04628): human UGT8

## Comment
N-Acyl group can be 2-hydroxylated.
Same as: R01500
